ykoK - Bacillales
Bacillales, RegPrecise 3

Biological process: Magnesium homeostasis
Effector: Magnesium ion, (Mg2+)
Regulator family: RF00380
Regulator type: RNA regulatory element
Genomes: Bacillus clausii KSM-K16 (1 genes); Bacillus subtilis subsp. subtilis str. 168 (1 genes); Bacillus halodurans C-125 (5 genes); Bacillus licheniformis DSM 13 (1 genes); Bacillus pumilus SAFR-032 (1 genes); Bacillus amyloliquefaciens FZB42 (1 genes)

Regulated gene orthologs, most conserved first:
- mgtE (Magnesium transporter): 6 of 6 genomes (ABC0737, BSU13300, BH3224, BLi01426, BPUM_1225, RBAM_013120)
- sapB (Peptide transport system permease protein sapB (TC 3.A.1.5.5)): 1 of 6 genomes (BH3225)
- BH1946 (transposase (01)): 1 of 6 genomes (BH1946)
